Organism: Proteus mirabilis (strain HI4320)

Sub-pathway: pyridoxal 5'-phosphate from pyridoxamine 5'-phosphate
Step 1 of 1: Pyridoxine/pyridoxamine 5'-phosphate oxidase, gene pdxH (PMI1387), UniProt B4EWL7, EC 1.4.3.5
  pyridoxamine 5'-phosphate + O2 + H2O = pyridoxal 5'-phosphate + H2O2 + NH4(+) [RHEA:15817]
  pyridoxine 5'-phosphate + O2 = pyridoxal 5'-phosphate + H2O2 [RHEA:15149]
  Cofactors: FMN
  Evidence for the pathway: by sequence model

Sub-pathway: pyridoxal 5'-phosphate from pyridoxine 5'-phosphate
Step 1 of 1: Pyridoxine/pyridoxamine 5'-phosphate oxidase, gene pdxH (PMI1387), UniProt B4EWL7, EC 1.4.3.5
  pyridoxamine 5'-phosphate + O2 + H2O = pyridoxal 5'-phosphate + H2O2 + NH4(+) [RHEA:15817]
  pyridoxine 5'-phosphate + O2 = pyridoxal 5'-phosphate + H2O2 [RHEA:15149]
  Cofactors: FMN
  Function: Catalyzes the oxidation of either pyridoxine 5'-phosphate (PNP) or pyridoxamine 5'-phosphate (PMP) into pyridoxal 5'-phosphate (PLP).
  Evidence for the pathway: by sequence model

Pathway: pyridoxal 5'-phosphate salvage (cofactor metabolism) in Proteus mirabilis (strain HI4320).
